Pathway: fatty acid beta-oxidation
Organism: Pseudomonas fluorescens (strain Pf0-1)

Class: Lipid metabolism

Member: 3-ketoacyl-CoA thiolase, gene fadA (Pfl01_3878), UniProt Q3K9D9, EC 2.3.1.16
  an acyl-CoA + acetyl-CoA = a 3-oxoacyl-CoA + CoA [RHEA:21564]
  Location: Cytoplasm
  Evidence for the pathway: by sequence model
Member: Fatty acid oxidation complex subunit alpha, gene fadB (Pfl01_3879), UniProt Q3K9D8, EC 4.2.1.17, 5.1.2.3, 5.3.3.8, 1.1.1.35
  a (3S)-3-hydroxyacyl-CoA + NAD(+) = a 3-oxoacyl-CoA + NADH + H(+) [RHEA:22432]
  a (3S)-3-hydroxyacyl-CoA = a (2E)-enoyl-CoA + H2O [RHEA:16105]
  a 4-saturated-(3S)-3-hydroxyacyl-CoA = a (3E)-enoyl-CoA + H2O [RHEA:20724]
  (3S)-3-hydroxybutanoyl-CoA = (3R)-3-hydroxybutanoyl-CoA [RHEA:21760]
  a (3Z)-enoyl-CoA = a 4-saturated (2E)-enoyl-CoA [RHEA:45900]
  a (3E)-enoyl-CoA = a 4-saturated (2E)-enoyl-CoA [RHEA:45228]
  Evidence for the pathway: by sequence model
